Pathway: glycolysis
Organism: Desulfatibacillum aliphaticivorans

Class: Carbohydrate degradation

Sub-pathway: D-glyceraldehyde 3-phosphate and glycerone phosphate from D-glucose
Step 2 of 4: Glucose-6-phosphate isomerase, gene pgi (Dalk_1023), UniProt B8FK51, EC 5.3.1.9
  alpha-D-glucose 6-phosphate = beta-D-fructose 6-phosphate [RHEA:11816]
  Location: Cytoplasm
  Evidence for the pathway: by sequence model

Sub-pathway: pyruvate from D-glyceraldehyde 3-phosphate
Step 2 of 5: Phosphoglycerate kinase, gene pgk (Dalk_0617), UniProt B8FJP4, EC 2.7.2.3
  (2R)-3-phosphoglycerate + ATP = (2R)-3-phospho-glyceroyl phosphate + ADP [RHEA:14801]
  Location: Cytoplasm
  Evidence for the pathway: by sequence model
Step 4 of 5: Enolase, gene eno (Dalk_2764), UniProt B8FKT4, EC 4.2.1.11
  (2R)-2-phosphoglycerate = phosphoenolpyruvate + H2O [RHEA:10164]
  Cofactors: Mg(2+)
  Location: Cytoplasm. Secreted. Cell surface
  Evidence for the pathway: by sequence model
